GlnR regulon
Streptococcus mutans UA159, RegPrecise 3

Biological process: Nitrogen assimilation
Effector: Phosphorylated NtrB, signal histidine kinase
Regulator family: MerR
Regulator locus tag: SMU.363
Regulog: GlnR - Streptococcaceae
Regulator type: Transcription factor
Regulation mode: repressor
Size: 14 genes in 6 operons
Method: comparative genomics reconstruction; positions are relative to the first gene's start codon

Regulated operons:
- glnP-glnQ. Site: ATGTTATATTTCCTTACAT at -106 (score 5.7). Genes: glnP (SMU.806c): Glutamine ABC transporter, permease and substrate-binding protein; glnQ (SMU.805c): Glutamine ABC transporter, ATP-binding protein.
- gdhA. Site: ATGTTATTTTTTATAACAT at -130 (score 5.7). Genes: gdhA (SMU.913): Glutamate dehydrogenase, NADP-specific (EC 1.4.1.4).
- nrgA-nrgB. Sites: ATGTTAAAAAACATAACAT at -203 (score 5.6); ATGTTATATTATATAACAT at -39 (score 6.3). Genes: nrgA (SMU.1658): Ammonium transporter; nrgB (SMU.1657c): Nitrogen regulatory protein PII.
- glnR-glnA. Site: ATGTCAGGAAATATGACAT at -76 (score 5.8). Genes: glnR (SMU.363): Nitrogen metabolism transcriptional regulator GlnR, MerR family; glnA (SMU.364): Glutamine synthetase type I (EC 6.3.1.2).
- citB-citZ-icd. Site: ATGTTATAAAACATAACAT at -97 (score 6.1). Genes: citB (SMU.670): Aconitate hydratase (EC 4.2.1.3); citZ (SMU.671): Citrate synthase (EC 2.3.3.1); icd (SMU.672): Isocitrate dehydrogenase [NADP] (EC 1.1.1.42).
- gluQ-gluH-gluM-gluP. Site: ATGTTAGAAAAGCTAACAA at -47 (score 5.5). Genes: gluQ (SMU.1519): Glutamate ABC transporter, ATP-binding protein; gluH (SMU.1520): Glutamate ABC transporter, substrate-binding protein; gluM (SMU.1521): Glutamate ABC transporter, permease protein 1; gluP (SMU.1522): Glutamate ABC transporter, permease protein 2.
